RHEA:24244: tropinone reductase II

Enzyme classification: EC 1.1.1.236, tropinone reductase II
Equation: pseudotropine + NADP(+) = tropinone + NADPH + H(+)
Left side:
- pseudotropine [pseudotropinium]: CHEBI:57493; formula C8H16NO, charge 1; SMILES C[NH+]1[C@@H]2CC[C@H]1C[C@H](O)C2
- NADP(+) [NADP(3−)]: CHEBI:58349; formula C21H25N7O17P3, charge -3; SMILES NC(=O)c1ccc[n+]([C@@H]2O[C@H](COP(=O)([O-])OP(=O)([O-])OC[C@H]3O[C@@H](n4cnc5c(N)ncnc54)[C@H](OP(=O)([O-])[O-])[C@@H]3O)[C@@H](O)[C@H]2O)c1
Right side:
- tropinone [tropiniumone]: CHEBI:57851; formula C8H14NO, charge 1; SMILES C[NH+]1[C@@H]2CC[C@H]1CC(=O)C2
- NADPH [NADPH(4−)]: CHEBI:57783; formula C21H26N7O17P3, charge -4; SMILES NC(=O)C1=CN([C@@H]2O[C@H](COP(=O)([O-])OP(=O)([O-])OC[C@H]3O[C@@H](n4cnc5c(N)ncnc54)[C@H](OP(=O)([O-])[O-])[C@@H]3O)[C@@H](O)[C@H]2O)C=CC1
- H(+) [hydron]: CHEBI:15378; formula H, charge 1; SMILES [H+]
Reaction SMILES (left to right): C[NH+]1[C@@H]2CC[C@H]1C[C@H](O)C2.NC(=O)C1=CC=C[N+]([C@@H]2O[C@H](COP(=O)([O-])OP(=O)([O-])OC[C@H]3O[C@@H](N4C=NC5=C4N=CN=C5N)[C@H](OP(=O)([O-])[O-])[C@@H]3O)[C@@H](O)[C@H]2O)=C1>>C[NH+]1[C@@H]2CC[C@H]1CC(=O)C2.NC(=O)C1=CN([C@@H]2O[C@H](COP(=O)([O-])OP(=O)([O-])OC[C@H]3O[C@@H](N4C=NC5=C4N=CN=C5N)[C@H](OP(=O)([O-])[O-])[C@@H]3O)[C@@H](O)[C@H]2O)C=CC1.[H+]
Status: approved, chemically balanced.
Gene Ontology function: GO:0050358 tropinone reductase activity
Cross-references: MetaCyc TROPINONE-REDUCTASE-RXN; KEGG R06734

Enzymes curated in Swiss-Prot (3 proteins, 3 organisms):
- Cochlearia officinalis (Common scurvygrass): TR, Tropinone reductase (A7DY56; experimental; PMID:18221363)
- Datura stramonium (Jimsonweed) (Common thornapple): TR2, Tropinone reductase 2 (P50163; physiological direction right-to-left; experimental; PMID:8415746)
- Hyoscyamus niger (Black henbane): TR2, Tropinone reductase 2 (P50164)

Literature: PMID:16426652, PMID:18221363, PMID:8415746
